Pathway figure: Toward an Understanding of the Structural and Mechanistic Aspects of Protein-Protein Interactions in 2-Oxoacid Dehydrogenase Complexes
Paper: Toward an Understanding of the Structural and Mechanistic Aspects of Protein-Protein Interactions in 2-Oxoacid Dehydrogenase Complexes. Natalia S. Nemeria, et al. Life (Basel). 2021 May;11(5):407. PMC8146983, S1
Automatic matches of the figure's words to Homo sapiens gene names (unchecked): AASS, AASDH, AADAT, PDHA1, DHTKD1, GCDH

Caption: Role of the OGDHc in the TCA cycle and of the E1a in the L-lysine degradation pathway in health and diseases. AASS, 2-aminoadipate-6-semialdehyde synthase; AASDH, 2-amino-adipate-6-semialdehyde dehydrogenase; AADAT, 2-aminoadipate transaminase; GCDH, glutaryl-CoA dehydrogenase; E1o-like, E2o, E3-components of the OGDHc; E1a, 2-oxoadipate dehydrogenase; AMOXAD, α-aminoadipic and α-ketoadipic aciduria; CMT2Q, Charcot–Marie-Tooth disease type 2Q; EoE, eosinophilic esophagitis; GA1, glutaric aciduria 1.
